L-threonyl-[myosin light chain] (cpd42498) in ModelSEED biochemistry

Formed in:
- H2O + O-phospho-L-threonyl-[myosin light chain] <=> Phosphate + L-threonyl-[myosin light chain] (rxn53613)
Consumed in:
- ATP + L-threonyl-[myosin light chain] <=> ADP + H+ + O-phospho-L-threonyl-[myosin light chain] (rxn53592)